Organism: Homo sapiens

Regulation collected from pathway and interaction resources:
- MYC (Myc proto-oncogene protein) inhibits [this gene product] [SPIKE; PMID 17093053]
- E2F4 (Transcription factor E2F4) regulates transcription of [this gene product] [HTRIdb; PMID 17531812]
- hsa-miR-423-5p targets the mRNA of [this gene product] [miRTarBase; PMID 35177076]

Intercellular roles and location: intracellular, plasma membrane

Target: MTM1
Identifier: Q13496
Protein name: Myotubularin